Reaction: L-Valine <-> (S)-Methylmalonate semialdehyde (SABIO-RK)
Pathways: Propanoate metabolism; Valine, leucine and isoleucine degradation
KEGG Reaction: R01438